Reaction: (Z)-but-2-enol (MNXM1106171) + NADP(+) (MNXM5) + H2O (WATER) = 2 H(+) (MNXM1) + butanoate (MNXM458) + NADPH (MNXM738702)
Mass and charge balanced.
Compounds:
- (Z)-but-2-enol (MNXM1106171; metacycM:CPD-13230), C4H8O, charge 0, SMILES C/C=C\CO
- NADP(+) (MNXM5; chebi:58349), C21H25N7O17P3, charge -3, SMILES NC(=O)C1=CC=C[N+]([C@@H]2O[C@H](COP(=O)([O-])OP(=O)([O-])OC[C@H]3O[C@@H](N4C=NC5=C4N=CN=C5N)[C@H](OP(=O)([O-])[O-])[C@@H]3O)[C@@H](O)[C@H]2O)=C1
- H2O (WATER; mnx:WATER), H2O, charge 0, SMILES [H]O[H]
- H(+) (MNXM1; mnx:PROTON), H, charge 1, SMILES [H+]
- butanoate (MNXM458; chebi:17968), C4H7O2, charge -1, SMILES CCCC(=O)[O-]
- NADPH (MNXM738702; chebi:57783), C21H26N7O17P3, charge -4, SMILES NC(=O)C1=CN([C@@H]2O[C@H](COP(=O)([O-])OP(=O)([O-])OC[C@H]3O[C@@H](N4C=NC5=C4N=CN=C5N)[C@H](OP(=O)([O-])[O-])[C@@H]3O)[C@@H](O)[C@H]2O)C=CC1

The same reaction in each source database:
- ModelSEED: H2O + NADP + (Z)-2-buten-1-ol = NADPH + 2 H+ + Butyrate

Names: aldehyde dehydrogenase [NAD(P)+]; ALDEHYDE-DEHYDROGENASE-NADORNOP+-RXN.c.metaexp.BUTYRIC_ACID_CPD-13230_NADP_NADPH; ALDH; aldehyde:NAD(P)+ oxidoreductase; aldehyde dehydrogenase [NAD(P)(+)]
EC numbers: 1.2.1.5 (aldehyde dehydrogenase [NAD(P)(+)])
Source identifiers: ModelSEED rxn36390
MetaNetX MNXR181707
